Pathway: pimeloyl-CoA biosynthesis
Organism: Methanocaldococcus sp. (strain FS406-22)

Class: Metabolic intermediate metabolism

Sub-pathway: pimeloyl-CoA from pimelate
Step 1 of 1: 6-carboxyhexanoate--CoA ligase, gene bioW (MFS40622_0356), UniProt D3S7P2, EC 6.2.1.14
  heptanedioate + ATP + CoA = 6-carboxyhexanoyl-CoA + AMP + diphosphate [RHEA:14781]
  Cofactors: Mg(2+)
  Evidence for the pathway: by sequence model
